Automatic matches of the figure's words to Homo sapiens gene names (unchecked): CASP14, CASP8, EIF2AK3, MAPK9, CASP9, CASP1, BBC3, CASP7, CASP4, CASP5, MAPK10, JUN, CASP12, CASP2, CASP3, CASP10, BCL2L11, MAPK8, CASP6

Caption: Saturated FFAs accumulate in the ER, which leads to disturbance of ER function and induction of an ERstress response, mediated by the phosphorylation and activation of two ER-resident kinases, IRE1α and PERK. Phosphorylated IRE1α activates an apoptotic pathway involving JNK activation. Active JNK phosphorylates the transcription factor c-Jun, which leads to the transcriptional upregulation of the proapoptotic BH3-only protein, PUMA. Activation of PERK results in the induction of the transcription factor CHOP, which upregulates the expression of the proapoptotic BH3-only protein, Bim. Bim, in concert with PUMA, activates the proapoptotic executioner protein, Bax, resulting in mitochondrial dysfunction and activation of effector caspases and apoptosis. CHOP can further upregulate the expression of death receptors, such as death receptor 5, which sensitize fatty hepatocytes to circulating death ligands (e.g., TNF-related apoptosis-inducing ligand).CHOP: CCAAT/enhancer-binding homologous protein; ER: Endoplasmic reticulum; IRE: Inositol-requiring enzyme; FFA: Free fatty acid; JNK: c-Jun N-terminal kinase; P: Phosphate; PERK: PKR-like endoplasmic reticulum kinase; PUFA: Polyunsaturated fatty acid; PUMA: p53 upregulated modulator of apoptosis.
Paper: Mechanisms and clinical implications of hepatocyte lipoapoptosis. Sophie C Cazanave, et al. Clin Lipidol. ;5(1):71-85. PMC2847283, Figure 2
Pathway figure: Mechanisms and clinical implications of hepatocyte lipoapoptosis
